MNXR201148: reaction in the MetaNetX namespace

Reaction: 4 S-adenosyl-L-homocysteine + 8 diphosphate + PF1022B + 8 H(+) + 8 AMP = 4 L-leucine + 4 S-adenosyl-L-methionine + 8 ATP + 4 (R)-3-phenyllactate
Mass and charge balanced.

The same reaction in each source database:
- Rhea 68756: 4 (R)-3-phenyllactate + 4 L-leucine + 4 S-adenosyl-L-methionine + 8 ATP = PF1022B + 8 AMP + 4 S-adenosyl-L-homocysteine + 8 diphosphate + 8 H(+)
